Pathway: menaquinone biosynthesis
Organism: Salmonella typhimurium (strain LT2 / SGSC1412 / ATCC 700720)

Class: Quinol/quinone metabolism

Member: 1,4-dihydroxy-2-naphthoyl-CoA synthase, gene menB (STM2307), UniProt Q7CQ56, EC 4.1.3.36
  2-succinylbenzoyl-CoA + H(+) = 1,4-dihydroxy-2-naphthoyl-CoA + H2O [RHEA:26562]
  Cofactors: hydrogencarbonate
  Evidence for the pathway: by sequence model
Member: o-succinylbenzoate synthase, gene menC (STM2306), UniProt P58486, EC 4.2.1.113
  (1R,6R)-6-hydroxy-2-succinyl-cyclohexa-2,4-diene-1-carboxylate = 2-succinylbenzoate + H2O [RHEA:10196]
  Cofactors: a divalent metal cation
  Function: Converts 2-succinyl-6-hydroxy-2,4-cyclohexadiene-1-carboxylate (SHCHC) to 2-succinylbenzoate (OSB).
  Evidence for the pathway: by sequence model
Member: 2-succinyl-5-enolpyruvyl-6-hydroxy-3-cyclohexene-1-carboxylate synthase, gene menD (STM2309), UniProt Q8ZNE8, EC 2.2.1.9
  isochorismate + 2-oxoglutarate + H(+) = 5-enolpyruvoyl-6-hydroxy-2-succinyl-cyclohex-3-ene-1-carboxylate + CO2 [RHEA:25593]
  Cofactors: Mg(2+), Mn(2+), thiamine diphosphate
  Function: Catalyzes the thiamine diphosphate-dependent decarboxylation of 2-oxoglutarate and the subsequent addition of the resulting succinic semialdehyde-thiamine pyrophosphate anion to isochorismate to yield 2-succinyl-5-enolpyruvyl-6-hydroxy-3-cyclohexene-1-carboxylate (SEPHCHC).
  Evidence for the pathway: by sequence model
Member: 2-succinylbenzoate--CoA ligase, gene menE (STM2305), UniProt P37418, EC 6.2.1.26
  2-succinylbenzoate + ATP + CoA = 2-succinylbenzoyl-CoA + AMP + diphosphate [RHEA:17009]
  Evidence for the pathway: by sequence model
Member: 2-succinyl-6-hydroxy-2,4-cyclohexadiene-1-carboxylate synthase, gene menH (STM2308), UniProt Q8ZNE9, EC 4.2.99.20
  5-enolpyruvoyl-6-hydroxy-2-succinyl-cyclohex-3-ene-1-carboxylate = (1R,6R)-6-hydroxy-2-succinyl-cyclohexa-2,4-diene-1-carboxylate + pyruvate [RHEA:25597]
  Evidence for the pathway: by sequence model

Sub-pathway: menaquinol from 1,4-dihydroxy-2-naphthoate
Step 2 of 2: Ubiquinone/menaquinone biosynthesis C-methyltransferase UbiE, gene ubiE (STM3970), UniProt P0A2K5, EC 2.1.1.163, 2.1.1.201
  a 2-demethylmenaquinol + S-adenosyl-L-methionine = a menaquinol + S-adenosyl-L-homocysteine + H(+) [RHEA:42640]
  a 2-methoxy-6-(all-trans-polyprenyl)benzene-1,4-diol + S-adenosyl-L-methionine = a 5-methoxy-2-methyl-3-(all-trans-polyprenyl)benzene-1,4-diol + S-adenosyl-L-homocysteine + H(+) [RHEA:28286]
  Function: Methyltransferase required for the conversion of demethylmenaquinol (DMKH2) to menaquinol (MKH2) and the conversion of 2-polyprenyl-6-methoxy-1,4-benzoquinol (DDMQH2) to 2-polyprenyl-3-methyl-6-methoxy-1,4-benzoquinol (DMQH2).
  Evidence for the pathway: by sequence model
